# KSHV OX-2 membrane glycoprotein
KEGG ortholog K21860
Symbol: K14

[Pathways]
Kaposi sarcoma-associated herpesvirus infection (map05167)
Viral carcinogenesis (map05203)

[Functional classification]
KEGG Orthology (KO) > Brite Hierarchies > Viral protein families > Viral proteins
Viral proteins > dsDNA viruses > Kaposi's sarcoma-associated herpesvirus (Human herpesvirus 8)

[References]
Chung YH et al. Kaposi's sarcoma-associated herpesvirus OX2 glycoprotein activates myeloid-lineage cells to induce inflammatory cytokine production. J Virol 76:4688-98 (2002) doi:10.1128/JVI.76.10.4688-4698.2002
